Suramin
Homo sapiens, Comparative Toxicogenomics Database, MeSH D013498

Suramin results in decreased activity of protein:
- CYP1A2, CYP2C19 (PMID 11124226)
- HPGDS (PMID 25603235)
- IL10 (PMID 15914193)

Suramin results in increased expression of protein:
- IL12B, TNF (PMID 15914193)
- SHC1 (PMID 21778425)

Suramin results in increased expression of:
- FGF2, FGF5 (PMID 8394679)

Suramin affects the localization of protein:
- FGF7 (PMID 15733146)

Suramin results in increased expression of mRNA:
- SHC1 (PMID 21778425)

Interactions in context:
- Suramin inhibits the reaction [Adenosine Triphosphate results in increased expression of CASP3] (PMID 19448140)
- Suramin inhibits the reaction [Clodronic Acid results in increased expression of CASP3] (PMID 19448140)
- Suramin inhibits the reaction [sphingosine 1-phosphate results in increased phosphorylation of CREB1 protein] (PMID 18612546)
- Suramin inhibits the reaction [Benzo(a)pyrene results in increased expression of CYP1B1 mRNA] (PMID 22167199)
- Suramin inhibits the reaction [FGF7 protein binds to FGFR2 protein] (PMID 15733146)
- Suramin inhibits the reaction [Lipopolysaccharides results in increased expression of and results in increased activity of IL10 protein] (PMID 15914193)
- Suramin inhibits the reaction [Adenosine Triphosphate results in increased expression of IL6 protein] (PMID 24793913)
- Suramin inhibits the reaction [Silicon Dioxide analog results in increased expression of IL6 protein] (PMID 24793913)
- Suramin inhibits the reaction [Uridine Triphosphate results in increased expression of IL6 protein] (PMID 24793913)
- Suramin inhibits the reaction [LMNA protein binds to and results in increased activity of SIRT1 protein] (PMID 23217256)
- Suramin inhibits the reaction [arsenic acid results in increased activity of MAPK1 protein] (PMID 14674888)
- Suramin inhibits the reaction [arsenite results in increased activity of MAPK1 protein] (PMID 14674888)
- Suramin inhibits the reaction [Estradiol results in increased phosphorylation of MAPK1 protein] (PMID 15930183)
- Suramin inhibits the reaction [sphingosine 1-phosphate results in increased phosphorylation of MAPK1 protein] (PMID 18612546)
- Suramin inhibits the reaction [arsenic acid results in increased activity of MAPK3 protein] (PMID 14674888)
- Suramin inhibits the reaction [arsenite results in increased activity of MAPK3 protein] (PMID 14674888)
- Suramin inhibits the reaction [Estradiol results in increased phosphorylation of MAPK3 protein] (PMID 15930183)
- Suramin inhibits the reaction [sphingosine 1-phosphate results in increased phosphorylation of MAPK3 protein] (PMID 18612546)
- JTE 013 promotes the reaction [Suramin inhibits the reaction [sphingosine 1-phosphate results in increased expression of PTGS2 mRNA]] (PMID 18612546)
- Suramin inhibits the reaction [Simvastatin promotes the reaction [sphingosine 1-phosphate results in increased expression of PTGS2 mRNA]] (PMID 18612546)
- Suramin inhibits the reaction [sphingosine 1-phosphate results in increased expression of PTGS2 mRNA] (PMID 18612546)
- Suramin promotes the reaction [JTE 013 inhibits the reaction [sphingosine 1-phosphate results in increased expression of PTGS2 mRNA]] (PMID 18612546)
- Suramin results in decreased activity of [SIRT1 protein results in decreased acetylation of TP53 protein] (PMID 18482975)
- Suramin inhibits the reaction [Estradiol results in increased expression of VDR protein] (PMID 15930183)

Effects on cell and tissue processes:
- Suramin inhibits the reaction [Adenosine Triphosphate results in increased apoptotic process], in Thyroid Gland, Cell Line, Tumor (PMID 19448140)
- Suramin inhibits the reaction [Clodronic Acid results in increased apoptotic process], in Thyroid Gland, Cell Line, Tumor (PMID 19448140)
- Suramin results in increased apoptotic process, in Lymphoid Tissue, Cell Line, Tumor (PMID 7549842)
- Suramin inhibits the reaction [Adenosine Triphosphate results in increased calcium-mediated signaling], in Thyroid Gland, Cell Line, Tumor (PMID 19448140)
- Suramin inhibits the reaction [Adenosine Triphosphate results in increased calcium-mediated signaling], in Thyroid Gland, Tumor Cells, Cultured (PMID 19448140)
- Suramin inhibits the reaction [Clodronic Acid results in increased calcium-mediated signaling], in Thyroid Gland, Cell Line, Tumor (PMID 19448140)
- Suramin inhibits the reaction [Clodronic Acid results in increased calcium-mediated signaling], in Thyroid Gland, Tumor Cells, Cultured (PMID 19448140)
- Suramin results in increased cell differentiation, in Umbilical Veins, Endothelial Cells, Cells, Cultured (PMID 16643188)
- Dexamethasone inhibits the reaction [Suramin results in decreased cell population proliferation], in Lymphoid Tissue, Cell Line, Tumor (PMID 7549842)
- Dexamethasone inhibits the reaction [Suramin results in decreased cell population proliferation], in Plasma Cells, Cell Line, Tumor (PMID 7549842)
- Suramin inhibits the reaction [Adenosine Triphosphate results in decreased cell population proliferation], in Thyroid Gland, Cell Line, Tumor (PMID 19448140)
- Suramin inhibits the reaction [Cisplatin promotes the reaction [Clodronic Acid results in decreased cell population proliferation]], in Thyroid Gland, Cell Line, Tumor (PMID 19448140)
- Suramin inhibits the reaction [Clodronic Acid results in decreased cell population proliferation], in Thyroid Gland, Cell Line, Tumor (PMID 19448140)
- Suramin inhibits the reaction [Clodronic Acid results in decreased cell population proliferation] (PMID 19448140)
- Suramin promotes the reaction [Cisplatin results in decreased cell population proliferation], in Thyroid Gland, Cell Line, Tumor (PMID 19448140)
- Suramin results in decreased cell population proliferation, in Lymphoid Tissue, Cell Line, Tumor (PMID 7549842)
- Suramin results in decreased cell population proliferation, in Plasma Cells, Cell Line, Tumor (PMID 7549842)
- Suramin inhibits the reaction [Adenosine Triphosphate affects cellular calcium ion homeostasis], in Mesencephalon, Neural Stem Cells, Cell Line, Intracellular Space (PMID 33269408)
- Suramin inhibits the reaction [alpha,beta-methyleneadenosine 5'-triphosphate affects cellular calcium ion homeostasis], in Mesencephalon, Neural Stem Cells, Cell Line, Intracellular Space (PMID 33269408)
- Suramin inhibits the reaction [[Sodium Chloride deficiency results in increased chloride transmembrane transport] which results in increased cell volume homeostasis], in Hepatocytes, Cells, Cultured (PMID 10952234)
- Suramin inhibits the reaction [Sodium Chloride deficiency results in increased chloride transmembrane transport], in Hepatocytes, Cells, Cultured (PMID 10952234)
- Suramin results in decreased G protein-coupled purinergic receptor signaling pathway, in Bronchi, Epithelial Cells, Cell Line, Transformed (PMID 32941855)
- Suramin results in increased histone H3 acetylation, in HEK293 Cells (PMID 21778425)
- Suramin results in increased negative regulation of blood vessel endothelial cell migration, in Human Umbilical Vein Endothelial Cells, Cells, Cultured (PMID 38111673)
- Suramin results in decreased positive regulation of angiogenesis, in Human Umbilical Vein Endothelial Cells (PMID 24839939)
- Suramin results in decreased positive regulation of endothelial cell migration, in Human Umbilical Vein Endothelial Cells (PMID 24839939)
- Suramin inhibits the reaction [Cesium-137 results in increased positive regulation of response to DNA damage stimulus], in Bronchi, Epithelial Cells, Cell Line, Transformed, Cell Nucleus (PMID 32941855)
- Suramin inhibits the reaction [[Cesium-137 results in increased positive regulation of response to DNA damage stimulus] which results in increased expression of and affects the localization of H2AX protein modified form], in Bronchi, Epithelial Cells, Cell Line, Transformed, Cell Nucleus (PMID 32941855)
- Suramin inhibits the reaction [[Cesium-137 results in increased positive regulation of response to DNA damage stimulus] which results in increased expression of and affects the localization of TP53BP1 protein], in Bronchi, Epithelial Cells, Cell Line, Transformed, Cell Nucleus (PMID 32941855)
- Suramin results in decreased response to oxidative stress, in Coronary Vessels, Myocytes, Smooth Muscle (PMID 12135321)
